Equation: [heparosan](n) = [acharan](n)
Participants:
- [heparosan](n): POLYMER:11266; formula H2O(C12H19NO10)n, charge (0)(0)n; polymer of CHEBI:85307
- [acharan](n): POLYMER:11267; formula H2O(C12H19NO10)n, charge (0)(0)n; polymer of CHEBI:85308
Status: approved, chemically balanced.

Literature: PMID:25677302

Enzyme classification: EC 5.1.3.36, heparosan-glucuronate 5-epimerase
Cross-references: MetaCyc RXN-16431
Rhea entry RHEA:45568.
